Pathway figure: Protective Effects of Cinnamaldehyde on the Oxidative Stress, Inflammatory Response, and Apoptosis in the Hepatocytes of Salmonella Gallinarum-Challenged Young Chicks
Paper: Protective Effects of Cinnamaldehyde on the Oxidative Stress, Inflammatory Response, and Apoptosis in the Hepatocytes of Salmonella Gallinarum-Challenged Young Chicks. Lizi Yin, et al. Oxid Med Cell Longev. 2022;2022:2459212. PMC9277163, F11
Candidate Homo sapiens genes, from OCR of the figure and alias matching: MTOR, TSC2, TSC1, GSK3B

Caption: Modulation of AMPK-mTOR pathway by S. gallinarum infection to chicken hepatocytes and reversing effect of cinnamaldehyde; an evidence from transcriptome analysis. S. gallinarum infection results in activation of the AMPK-mTOR pathway, eventually causing less glucose, fatty acid, protein, and lipid biosynthesis. At the same time, cinnamaldehyde treatment inhibits these metabolic changes and results in the modulation of the genes involved in more glucose, fatty acid, protein, and lipid biosynthesis. It is important to note that genes of AMPK-mTOR, which were upregulated in the treatment group, were actually downregulated in the challenge group and vice versa.
